Reaction: GTP (MNXM1103553) + H(+) (MNXM1) + (2R)-3-phosphoglycerate (MNXM727604) = 3-[(R)-glyceryl]-diphospho-5'-guanosine (MNXM1113167) + diphosphate (MNXM11)
Mass and charge balanced.
Compounds:
- GTP (MNXM1103553; chebi:37565), C10H12N5O14P3, charge -4, SMILES NC1=NC2=C(N=CN2[C@@H]2O[C@H](COP(=O)([O-])OP(=O)([O-])OP(=O)([O-])[O-])[C@@H](O)[C@H]2O)C(=O)N1
- H(+) (MNXM1; mnx:PROTON), H, charge 1, SMILES [H+]
- (2R)-3-phosphoglycerate (MNXM727604; chebi:58272), C3H4O7P, charge -3, SMILES O=C([O-])[C@H](O)COP(=O)([O-])[O-]
- 3-[(R)-glyceryl]-diphospho-5'-guanosine (MNXM1113167; chebi:147306), C13H16N5O14P2, charge -3, SMILES NC1=NC2=C(N=CN2[C@@H]2O[C@H](COP(=O)([O-])OP(=O)([O-])OC[C@@H](O)C(=O)[O-])[C@@H](O)[C@H]2O)C(=O)N1
- diphosphate (MNXM11; chebi:33019), HO7P2, charge -3, SMILES [H]OP(=O)([O-])OP(=O)([O-])[O-]

The same reaction in each source database:
- KEGG: 3-Phospho-D-glycerate + GTP <=> 3-(D-Glyceryl)-diphospho-5'-guanosine + Diphosphate
- MetaCyc: 3-phospho-D-glycerate + GTP + H+ => 3-(D-glyceryl)-diphospho-5'-guanosine + diphosphate
- Rhea: (2R)-3-phosphoglycerate + GTP + H(+) = 3-[(R)-glyceryl]-diphospho-5'-guanosine + diphosphate

Names: GTP:3-phospho-D-glycerate guanylyltransferase; 3-phospho-D-glycerate guanylyltransferase
EC numbers: 2.7.7.106 (3-phospho-D-glycerate guanylyltransferase)
Source identifiers: KEGG R12647, MetaCyc RXN-21091, Rhea 63440
MetaNetX MNXR194111
